TGFB1-induced Erk activation and EMT being blocked by U0126
Activation of the Erk Pathway Is Required for TGF-β1-Induced EMT In Vitro. Lu Xie, et al. Neoplasia. 2004 Sep;6(5):603-610. PMC1531665, F4

Model of TGF-β1-induced Erk activation and EMT being blocked by U0126. TGF-β1 may activate the Erk pathway through upstream factors, such as Ras/Raf, or directly through more downstream factors, such as MEK or Erk. To investigate the role of Erk signaling in TGF-β1-mediated EMT, the MEK1/2 inhibitor, U0126, was used to block Erk phosphorylation in NMuMG and MCT cells. In these cells, TGF-β1 induction of Erk activity and EMT was blocked by U0126. However, TGF-β1 may activate other pathways, such as p38, JNK, PI3-kinase, and RhoA, to induce EMT in other cell types.

Possible Mus musculus genes, matched automatically to the figure's text: ras, Jun, Rhoa
